TMX1 (thioredoxin-related transmembrane protein 1)
Signalling relations curated in SPIKE. Organism: Homo sapiens.

Upstream: MYC activates (+) TMX1 by transcription regulation. MYC putative target genes [Zeller 2006, PMID 17093053]
Interacts with: MCC (Y2H) [PMID 17145710]; H2AX (IP) [PMID 20000738]